# EH domain-binding protein 1
KEGG ortholog K25572
Symbol: EHBP1

[Genes in model organisms]
Homo sapiens (human): EHBP1
Mus musculus (house mouse): Ehbp1
Drosophila melanogaster (fruit fly): Ehbp1
Caenorhabditis elegans (nematode): ehbp-1
Rattus norvegicus (rat): Ehbp1
